Data on one enzyme class from the literature (BRENDA)

Ogasawara, Y.; Dairi, T. Peptide epimerization machineries found in microorganisms (2018), Front. Microbiol., 9, 156 .
Organisms: Xanthomonas oryzae, Xanthomonas oryzae MAFF311018
Natural substrates and products: ATP + UDP-MurNAc-L-Ala-L-Glu => AMP + diphosphate + UDP-MurNAc-L-Ala-D-Glu [Xanthomonas oryzae, Xanthomonas oryzae MAFF311018]
Substrates and products: ATP + UDP-MurNAc-L-Ala-L-Glu => AMP + diphosphate + UDP-MurNAc-L-Ala-D-Glu (the terminal L-Glu of the substrate is converted into D-Glu) [Xanthomonas oryzae, Xanthomonas oryzae MAFF311018]; XOO_1319 is a distinct type of glycopeptidyl-glutamate epimerase and is designated XOO_1319 as UDP-MurNAc-LAla-L-Glu epimerase, MurL. It shows no activity in the reverse reaction with UDP-MurNAc-L-Ala-D-Glu. MurL requires ATP and Mg2+ for its activity and AMP is generated as a side product, suggesting that the substrate is activated by adenylation [Xanthomonas oryzae, Xanthomonas oryzae MAFF311018]
Cofactors: ATP [Xanthomonas oryzae]
Metals and ions: Mg2+ (required) [Xanthomonas oryzae]
Function: metabolism (the enzyme is involved in the biosynthesis of UDP-MurNAc-pentapeptide, pathway overview) [Xanthomonas oryzae]; MurL lacks known conserved domains and cofactor binding domains [Xanthomonas oryzae]
Cloning: gene murL, shotgun cloning experiment with DGlu auxotrophic Escherichia coli strain WM335 [Xanthomonas oryzae]

Enzyme: EC 5.1.1.23: UDP-N-acetyl-alpha-D-muramoyl-L-alanyl-L-glutamate epimerase.
MetaCyc pathways: UDP-N-acetylmuramoyl-pentapeptide biosynthesis III (meso-diaminopimelate containing)
Ogasawara 2018, Protein: Q5H398 [Xanthomonas oryzae, Xanthomonas oryzae MAFF311018]
Ogasawara 2018, Names used: MurL [Xanthomonas oryzae]; UDP-MurNAc-L-Ala-L-Glu epimerase [Xanthomonas oryzae]; XOO_1319 [Xanthomonas oryzae]